Organism: Aspergillus oryzae (strain ATCC 42149 / RIB 40) (Yellow koji mold)

Sub-pathway: GDP-alpha-D-mannose from alpha-D-mannose 1-phosphate (GTP route)
Step 1 of 1: Mannose-1-phosphate guanyltransferase, gene mpg1, UniProt Q2UJU5, EC 2.7.7.13
  alpha-D-mannose 1-phosphate + GTP + H(+) = GDP-alpha-D-mannose + diphosphate [RHEA:15229]
  Location: Cytoplasm

Pathway: GDP-alpha-D-mannose biosynthesis (nucleotide-sugar biosynthesis) in Aspergillus oryzae (strain ATCC 42149 / RIB 40) (Yellow koji mold).
